(R)-pantothenate biosynthesis in Paenarthrobacter aurescens (strain TC1)

Class: Cofactor biosynthesis

Sub-pathway: (R)-pantoate from 3-methyl-2-oxobutanoate
Step 1 of 2: 3-methyl-2-oxobutanoate hydroxymethyltransferase, gene panB (AAur_1730), UniProt A1R5H8, EC 2.1.2.11
  (6R)-5,10-methylene-5,6,7,8-tetrahydrofolate + 3-methyl-2-oxobutanoate + H2O = 2-dehydropantoate + (6S)-5,6,7,8-tetrahydrofolate [RHEA:11824]
  Cofactors: Mg(2+)
  Location: Cytoplasm
  Function: Catalyzes the reversible reaction in which hydroxymethyl group from 5,10-methylenetetrahydrofolate is transferred onto alpha-ketoisovalerate to form ketopantoate.
  Evidence for the pathway: by sequence model

Sub-pathway: beta-alanine from L-aspartate
Step 1 of 1: Aspartate 1-decarboxylase 1, gene panD1 (AAur_pTC20125), UniProt A1RDH3, EC 4.1.1.11
  L-aspartate + H(+) = beta-alanine + CO2 [RHEA:19497]
  Cofactors: pyruvate
  Location: Cytoplasm
  Function: Catalyzes the pyruvoyl-dependent decarboxylation of aspartate to produce beta-alanine.
  Evidence for the pathway: by sequence model
Step 1 of 1: Aspartate 1-decarboxylase 2, gene panD2 (AAur_3720), UniProt A1RAZ4, EC 4.1.1.11
  L-aspartate + H(+) = beta-alanine + CO2 [RHEA:19497]
  Cofactors: pyruvate
  Location: Cytoplasm
  Evidence for the pathway: by sequence model

Sub-pathway: (R)-pantothenate from (R)-pantoate and beta-alanine
Step 1 of 1: Pantothenate synthetase, gene panC (AAur_0147), UniProt A1R163, EC 6.3.2.1
  (R)-pantoate + beta-alanine + ATP = (R)-pantothenate + AMP + diphosphate + H(+) [RHEA:10912]
  Location: Cytoplasm
  Evidence for the pathway: by sequence model
